Reaction: diphosphate = dCTP
Not balanced or not checked.
Compounds:
- diphosphate (MNXM11; chebi:33019), HO7P2, charge -3, SMILES [H]OP(=O)([O-])OP(=O)([O-])[O-]
- dCTP (MNXM360; chebi:61481), C9H12N3O13P3, charge -4, SMILES NC1=NC(=O)N([C@H]2C[C@H](O)[C@@H](COP(=O)([O-])OP(=O)([O-])OP(=O)([O-])[O-])O2)C=C1

The same reaction in each source database:
- ModelSEED: dCTP = PPi

Names: Deoxycytidine triphosphate:DNA deoxynucleotidyltransferase (DNA-directed); Deoxycytidine triphosphate:DNA deoxynucleotidyltransferase; R00377; DNA-directed DNA polymerase
EC numbers: 2.7.7.7 (DNA-directed DNA polymerase)
Source identifiers: ModelSEED rxn05818
MetaNetX MNXR135046
